Compound: (6E)-8-Methylnon-6-enoyl-CoA
KEGG compound C22289
Also called: 8-Methylnon-6-enoyl-CoA

Properties
Formula: C31H52N7O17P3S
Exact mass: 919.2353
Mol weight: 919.77

Reactions
(6E)-8-Methylnon-6-enoyl-CoA + Vanillylamine <=> Capsaicin + CoA (R12626, EC 2.3.2.35)
8-Methyl-6-nonenoic acid <=> (6E)-8-Methylnon-6-enoyl-CoA (R12628)

Pathways
Biosynthesis of various alkaloids (map00996)
Metabolic pathways (map01100)
Biosynthesis of secondary metabolites (map01110)
